Equation: N(6),N(6),N(6)-trimethyl-L-lysyl(36)-[histone H3] + 2 2-oxoglutarate + 2 O2 = N(6)-methyl-L-lysyl(36)-[histone H3] + 2 formaldehyde + 2 succinate + 2 CO2
Left side:
- N(6),N(6),N(6)-trimethyl-L-lysyl(36)-[histone H3]: GENERIC:15536; reactive part N(6),N(6),N(6)-trimethyl-L-lysine residue (CHEBI:61961, position 36)
- 2 x 2-oxoglutarate [2-oxoglutarate(2−)]: CHEBI:16810; formula C5H4O5, charge -2; SMILES O=C([O-])CCC(=O)C(=O)[O-]
- 2 x O2 [dioxygen]: CHEBI:15379; formula O2, charge 0; SMILES O=O
Right side:
- N(6)-methyl-L-lysyl(36)-[histone H3]: GENERIC:9786; reactive part N(6)-methyl-L-lysine residue (CHEBI:61929, position 36)
- 2 x formaldehyde: CHEBI:16842; formula CH2O, charge 0; SMILES C=O
- 2 x succinate [succinate(2−)]: CHEBI:30031; formula C4H4O4, charge -2; SMILES O=C([O-])CCC(=O)[O-]
- 2 x CO2 [carbon dioxide]: CHEBI:16526; formula CO2, charge 0; SMILES O=C=O
Reaction SMILES (left to right): *N[C@@H](CCCC[N+](C)(C)C)C(*)=O.O=C([O-])CCC(=O)C(=O)[O-].O=C([O-])CCC(=O)C(=O)[O-].O=O.O=O>>*N[C@@H](CCCC[NH2+]C)C(*)=O.[H]C([H])=O.[H]C([H])=O.O=C([O-])CCC(=O)[O-].O=C([O-])CCC(=O)[O-].O=C=O.O=C=O
Status: approved, chemically balanced.

Enzymes curated in Swiss-Prot (8 proteins, 6 organisms):
- Arabidopsis thaliana (Mouse-ear cress): JMJ30 (Q8RWR1; physiological direction left-to-right; experimental; PMID:25132385)
- Homo sapiens (Human): KDM4A (O75164; experimental; PMID:16603238); KDM4C (Q9H3R0; experimental; PMID:21914792)
- Caenorhabditis elegans: jmjd-2 (Q9U297; curator inference; PMID:16603238)
- Drosophila melanogaster (Fruit fly): Kdm4A (Q9V333; by similarity)
- Mus musculus (Mouse): Kdm4a (Q8BW72; by similarity); Kdm4c (Q8VCD7; by similarity)
- Pongo abelii (Sumatran orangutan) (Pongo pygmaeus abelii): KDM4A (Q5RD88; by similarity)

Literature: PMID:16732292, PMID:28743002, PMID:19061644, PMID:17589523, PMID:17525156, PMID:16603238

Enzyme classification: EC 1.14.11.69, [histone H3]-trimethyl-L-lysine(36) demethylase
Gene Ontology function: GO:0140681 histone H3K36me2/H3K36me3 demethylase activity
Cross-references: MetaCyc RXN-20643
Comment: Multi-step reaction: RHEA:60240 and RHEA:21788
Rhea entry RHEA:60236.
